Pathway figure: Overview of the Immune Response
Paper: Overview of the Immune Response. David D. Chaplin. J Allergy Clin Immunol. ;125(2 Suppl 2):S3-23. PMC2923430, F4
Text mining of the figure suggests these Homo sapiens genes: TAP2, TAP1, PDIA3, FCGRT

Caption: Endogenous proteins are digested by the immunoproteasome to small peptide fragments. Production of the immunoproteasome is induced by IFN-γ, which leads to expression of LMP2 and LMP7 (which replace certain components of the conventional cellular proteasome) and the PA28 proteasome activator that modifies the proteasome so that it produces antigenic peptide fragments that are optimal for loading into Class I molecules. Peptides are transferred from the immunoproteasome to the endoplasmic reticulum (ER) via the TAP transporter. There the peptides are loaded, with the help of tapascin, calreticulin and the chaperone Erp57 into a class I heavy chain that associates with a β2m subunit prior to transport to the cell surface where it can be recognized by CD8+ T cells. The association of β2microglobulin with the Class I heavy chain is facilitated by an additional chaperone protein, calnexin. Modified with permission from Huston.
